SynGO synapse annotation of Lrp4
Organism: Mus musculus
Type: Gene Ontology causal activity model
Rationale: Figure 5: Paired-pulse facilitation was similar in control and Lrp4-/-; Lrp4m mice, indicating that Lrp4 is not essential for this form of evoked transmitter release and short-term plasticity (Figure 5B). However, when theta burst stimulation (TBS) was used to strongly activate synapses, authors found that TBS induced robust LTP from wild-type CA1 neurons (Figure 5G,L,N), whereas TBS failed to induce LTP in Lrp4-/- CA1 neurons (Figure 5H,M,N). Figure 8: A loss of Lrp4 decreases spine density in primary apical dendrites of CA1 neurons. "we generated mice that are mutant for Lrp4, carry the Lrp4m transgene that restores Lrp4 expression in muscle, and also carry the Thy1::YFP-H transgene, which sparsely labels neurons, to examine spine density along the apical-basal axis." ... "The spine density at several locations (basal, oblique apical, and tufts) was similar in Lrp4-/-; Lrp4m and wild-type mice (Figure 8B,C). However, the density of spines on primary apical dendrites on CA1 neurons was reduced (~20%) in Lrp4-/-; Lrp4m mice (Figure 8B,C). This decrease in spine density in CA1 neurons of Lrp4-/-; Lrp4m mice is consistent with the reduction in mEPSC frequency and impaired synaptic plasticity.". Experimental description: Figure 5 legend: "The panel shows the configuration of whole-cell voltage-clamp recordings made from acute hippocampal slices of young, adult mice."

Annotated activities:
1. activity of Lrp4 [PMID 25407677]
   part of: regulation of postsynapse assembly (occurs in hippocampal formation) [PMID 25407677]

Gene products: Lrp4